An enzyme

Reaction:
  a [histone H3]-N6,N6-dimethyl-L-lysine4 + 2 acceptor + 2 H2O = a [histone H3]-L-lysine4 + 2 formaldehyde + 2 reduced acceptor (overall reaction)
  (1a) a [histone H3]-N6,N6-dimethyl-L-lysine4 + acceptor + H2O = a [histone H3]-N6-methyl-L-lysine4 + formaldehyde + reduced acceptor
  (1b) a [histone H3]-N6-methyl-L-lysine4 + acceptor + H2O = a [histone H3]-L-lysine4 + formaldehyde + reduced acceptor

Reactions in KEGG:
  Protein N6,N6-dimethyl-L-lysine + 2 Acceptor + 2 H2O <=> Protein lysine + 2 Formaldehyde + 2 Reduced acceptor (R12462)
  Protein N6,N6-dimethyl-L-lysine + Acceptor + H2O <=> Protein N6-methyl-L-lysine + Formaldehyde + Reduced acceptor (R12463)
  Protein N6-methyl-L-lysine + Acceptor + H2O <=> Protein lysine + Formaldehyde + Reduced acceptor (R12464)

Substrates:
  [histone H3]-N6,N6-dimethyl-L-lysine4; acceptor; H2O; [histone H3]-N6-methyl-L-lysine4

Products:
  [histone H3]-L-lysine4; formaldehyde; reduced acceptor; [histone H3]-N6-methyl-L-lysine4

The enzyme described above: [histone H3]-N6,N6-dimethyl-L-lysine4 FAD-dependent demethylase
EC 1.14.99.66
Class: Oxidoreductases > Acting on paired donors, with incorporation or reduction of molecular oxygen > Miscellaneous
Systematic name: [histone H3]-N6,N6-dimethyl-L-lysine4:acceptor oxidoreductase (demethylating)
Also called: KDM1 (gene name); LSD1 (gene name); lysine-specific histone demethylase 1

Comment:
  The enzyme specifically removes methyl groups from mono- and dimethylated lysine4 of histone 3. During the reaction the substrate is oxidized by the FAD cofactor of the enzyme to generate the corresponding imine, which is subsequently hydrolysed in the form of formaldehyde.The enzyme is similar to flavin amine oxidases, and differs from all other known histone lysine demethylases, which are iron(II)- and 2-oxoglutarate-dependent dioxygenases. The physiological electron acceptor is not known with certainty. In vitro the enzyme can use oxygen, which is reduced to hydrogen peroxide, but generation of hydrogen peroxide in the chromatin environment is unlikely as it will result in oxidative damage of DNA.

Orthologs:
  [histone H3]-N6,N6-dimethyl-L-lysine4 FAD-dependent demethylase (KDM1A, AOF2, K11450): human KDM1A
  [histone H3]-N6,N6-dimethyl-L-lysine4 FAD-dependent demethylase (KDM1B, AOF1, K19413): human KDM1B

History:
  EC 1.14.99.66 created 2019

References:
  Forneris F et al. Histone demethylation catalysed by LSD1 is a flavin-dependent oxidative process. FEBS Lett 579:2203-7 (2005) PMID:15811342
  Forneris F et al. New roles of flavoproteins in molecular cell biology: histone demethylase LSD1 and chromatin. FEBS J 276:4304-12 (2009) PMID:19624733
